A compound

Properties:
  Formula: C12H8O2
  Exact mass: 184.0524
  Mol weight: 184.1907

This compound is 2-Hydroxydibenzofuran.
KEGG compound C14409
Also called: Dibenzofuran-2-ol

Cross-references:
  CAS: 86-77-1
  PubChem: 17395409
  ChEBI: 34287
  NIKKAJI: J99.448K
